Mechanisms and regulation of the reduction-based iron acquisition mechanism
Mutually Exclusive Alterations in Secondary Metabolism Are Critical for the Uptake of Insoluble Iron Compounds by Arabidopsis and Medicago truncatula. Jorge Rodríguez-Celma, et al. Plant Physiol. 2013 Jul;162(3):1473-1485. PMC3707556, F8

Mechanisms and regulation of the reduction-based iron acquisition mechanism. The transcription factors FIT and bHLH38/39 regulate proton extrusion, Fe(III) reduction, and uptake of Fe(II). In addition, FIT and bHLH38/39 control the mutually exclusive induction of the phenylpropanoid pathway in Arabidopsis and flavin synthesis in M. truncatula, leading to the production of putatively iron-binding compounds (IBCs) that are excreted via specific transporters in the plasma membrane. The consensus sequence hhbhAAACCAAv (indicated by green circles) is likely to be involved in the regulation of the pathways. Iron-binding compounds chelate Fe(III) from nonsoluble ferrihydroxides. The resulting chelates are split by reduction via FRO2, and the released ferrous iron is taken up via IRT1. Yellow circles indicate genes that are regulated by AtFIT.
